HrcA - Staphylococcaceae
Staphylococcaceae, RegPrecise 3

Biological process: Heat shock response
Effector: Heat shock
Regulator family: HrcA
Regulator type: Transcription factor
Regulation mode: repressor
Genomes: Staphylococcus aureus subsp. aureus N315 (6 genes); Staphylococcus epidermidis ATCC 12228 (6 genes); Staphylococcus haemolyticus JCSC1435 (6 genes); Staphylococcus saprophyticus subsp. saprophyticus ATCC 15305 (6 genes); Staphylococcus carnosus subsp. carnosus TM300 (6 genes); Macrococcus caseolyticus JCSC5402 (6 genes); Staphylococcus capitis SK14 (6 genes)
Most common sites: TTAGCACTCTTTAATGTTAAGTGCTAA, TTAGCACTTGAGATAAGTGAGTGCTAA, TTAGCACTTGAGATAAAAGAGTGCTAA, TTAGCACTCTATATATCAAAGTGCTAA, TTAGCACTCATTATATTTAAGTGCTAA, TTAGCACTTAGGACAAAAGAGTGCTAA

Regulated gene orthologs, most conserved first:
- groES (chaperonin GroES protein): 7 of 7 genomes (SA1837, SE1630, SH1001, SSP0847, Sca_1541, MCCL_1711, STACA0001_1993)
- groEL (chaperonin GroEL protein): 7 of 7 genomes (SA1836, SE1629, SH1002, SSP0848, Sca_1540, MCCL_1710, STACA0001_1992)
- hrcA (heat-inducible transcription repressor HrcA): 7 of 7 genomes (SA1411, SE1269, SH1334, SSP1175, Sca_1204, MCCL_1234, STACA0001_1890)
- grpE (heat shock molecular chaperone protein GrpE): 7 of 7 genomes (SA1410, SE1268, SH1335, SSP1176, Sca_1203, MCCL_1233, STACA0001_1891)
- dnaK (chaperone protein DnaK): 7 of 7 genomes (SA1409, SE1267, SH1336, SSP1177, Sca_1202, MCCL_1232, STACA0001_1892)
- dnaJ (chaperone protein dnaJ): 7 of 7 genomes (SA1408, SE1266, SH1337, SSP1178, Sca_1201, MCCL_1231, STACA0001_1893)
